EC 3.2.1.144: 3-deoxyoctulosonase

Reaction catalysed:
- 3-deoxyoctulosonyl-[lipopolysaccharide] + H2O = 3-deoxyoctulosonate + [lipopolysaccharide]
Other names: alpha-Kdo-ase
Comments:
- Releases Kdo (alpha- and beta-linked 3-deoxy-D-manno-octulosonic acid) from different lipopolysaccharides, including Re-LPS from Escherichia coli and Salmonella, Rd-LPS from S.minnesota, and de-O-acyl-re-LPS.
- 4-Methylumbelliferyl-alpha-Kdo (alpha-Kdo-OMec) is also a substrate.
Class: Hydrolases (EC 3.-.-.-) > Glycosylases (EC 3.2.-.-) > Glycosidases, i.e. enzymes hydrolyzing O- and S-glycosyl compounds (EC 3.2.1.-)
